Organism: Cryptosporidium hominis TU502
Source: Library of Apicomplexan Metabolic Pathways (LAMP)

Enzymes:
- Vacuolar ATP synthase 16kDa proteolipid subunit; EC Number: 3.6.3.14; Gene id: Chro.10062
- Vacuolar ATP synthase 16kDa proteolipid subunit; EC Number: 3.6.3.14; Gene id: Chro.10063
- Vacuolar ATP synthase subunit G1; EC Number: 3.6.3.14; Gene id: Chro.20032
- Vacuolar ATP synthase 54kDa proteolipid subunit; EC Number: 3.6.3.14; Gene id: Chro.20424
- Vacuolar ATP synthase subunit C; EC Number: 3.6.3.14; Gene id: Chro.40070
- Vacuolar ATP synthase subunit I; EC Number: 3.6.3.14; Gene id: Chro.40167
- Vacuolar ATP synthase AC39 subunit; EC Number: 3.6.3.14; Gene id: Chro.50039
- Vacuolar ATP synthase subunit F; EC Number: 3.6.3.14; Gene id: Chro.50302
- Vacuolar ATP synthase subunit D; EC Number: 3.6.3.14; Gene id: Chro.50340
- Vacuolar ATP synthase catalytic subunit A; EC Number: 3.6.3.14; Gene id: Chro.70559
- Vacuolar ATP synthase subunit E; EC Number: 3.6.3.14; Gene id: Chro.80048
- Vacuolar ATP synthase subunit B; EC Number: 3.6.3.14; Gene id: Chro.80195
- Vacuolar ATP synthase 22kDa proteolipid subunit; EC Number: 3.6.3.14; Gene id: Chro.80551

The pathway described above is: Vacuolar-ATPase

Vacuolar-H+-ATPase is an enzyme complex found in organelles such as lysosomes and endosomes and in plasma membranes of eukaryotes. These V-ATPases couple the energy generated from ATP hydrolysis to pump protons across the membranes. They can serve many functions such as Ca2+ uptake, pH homeostasis and coupled transport. They have two domains V0 and V1 like the mitochondrial ATP synthase complexes (F0 and F1 domains). The V0 domain has five subunits and V1 has eight subunits. Of these, the S1 subunit of V0 domain is missing in all apicomplexans. The subunit H of V1 domain present in Toxoplasma gondii is missing in Cryptosporidium genomes.
